Organism: Homo sapiens
Source: Phospho.ELM

Substrates and sites (1):
- STK38 (serine/threonine kinase 38): S281 WKRNRRQLAFSTVGTPDYIAP; PMID 12493777

Kinase or kinase group: NDR1
